CFAP418-AS1 (Homo sapiens): relations recorded in Comparative Toxicogenomics Database

CFAP418-AS1 is affected by O-methyleugenol [PMID 32234424]; aflatoxin B1 [PMID 30157460, 32234424]; benzo[a]pyrene [PMID 32234424]; bisphenol A [PMID 31601247]; cadmium atom [PMID 36602393]; fulvestrant [PMID 31601247].